# Fatty acid synthase subunit beta (FAS1, YKL182W, UniProt P07149); also called 3-hydroxypalmitoyl-[acyl-carrier-protein] dehydratase, Enoyl-[acyl-carrier-protein] reductase [NADH], [Acyl-carrier-protein] acetyltransferase, [Acyl-carrier-protein] malonyltransferase, S-acyl fatty acid synthase thioesterase

Organism: Saccharomyces cerevisiae S288C
EC: 2.3.1.86, 4.2.1.59, 1.3.1.9, 2.3.1.38, 2.3.1.39, 3.1.2.14
General function: Involved in transferase activity
Specific function: Fatty acid synthetase catalyzes the formation of long- chain fatty acids from acetyl-CoA, malonyl-CoA and NADPH. The beta subunit contains domains for:[acyl-carrier-protein] acetyltransferase and malonyltransferase, S-acyl fatty acid synthase thioesterase, enoyl-[acyl-carrier-protein] reductase, and 3-hydroxypalmitoyl-[acyl-carrier-protein] dehydratase

## Pathways
Fatty acid biosynthesis (PW002458); Fatty acid biosynthesis (ec00061)

## Metabolites
Coenzyme A; Palmitic acid; NAD; 4-Phospho-L-aspartic acid; Oleic acid; NADH; Acetyl-CoA; NADPH; NADP; palmitoyl-CoA; myristoyl-CoA; lauroyl-CoA; octanoyl-CoA; decanoyl-CoA; malonyl-CoA; stearoyl-CoA; Caprylic acid; capric acid; lauric acid; myristic acid; Myristoleic acid; palmitoleic acid; stearic acid; hydron; Linoleic acid; water; Carbon dioxide

## Gene Ontology
Component: macromolecular complex; protein complex; fatty acid synthase complex
Function: transferase activity, transferring acyl groups; transferase activity, transferring acyl groups other than amino-acyl groups; acyltransferase activity; catalytic activity; fatty acid synthase activity; transferase activity; oxidoreductase activity
Process: organic acid metabolic process; oxoacid metabolic process; carboxylic acid metabolic process; monocarboxylic acid metabolic process; fatty acid metabolic process; fatty acid biosynthetic process; metabolic process; cellular metabolic process; oxidation reduction

## References
PMID 3528750, PMID 2034224, PMID 3031066, PMID 8154185, PMID 8196765, PMID 7992503, PMID 14562106, PMID 17287358, PMID 18407956